Pathway figure: Calpain-Mediated Mitochondrial Damage: An Emerging Mechanism Contributing to Cardiac Disease
Paper: Calpain-Mediated Mitochondrial Damage: An Emerging Mechanism Contributing to Cardiac Disease. Mengxiao Zhang, et al. Cells. 2021 Aug;10(8):2024. PMC8392834, F2

Caption: Schematic diagram of mito-calpain mediated mitochondrial damage in the diseased heart. In the diseased heart, cardiac stress leads to activation of both cyto-calpain and mito-calpain. Cyto-calpain can further translocate into mitochondria. Activated mito-calpain (1) cleaves subunits of complex I and complex V, leading to impairment of mitochondrial respiratory chain. On one hand, the resultant overproduction of ROS serves as a signaling molecule triggering the proinflammatory pathway; on the other hand, mitochondrial respiratory chain defects directly lead to ATP depletion. Moreover, mito-calpain degrades PDH, a critical enzyme in the tricarboxylic acid cycle, further dampening mitochondrial energy metabolism; (2) cleaves OPA1 and leads to decreased mitofussion and imbalance of mitochondrial dynamics; (3) mediates cleavage of AIF and its release from mitochondria to cytoplasm, where it interacts with cyclophilin A and further transfers to the nucleus. After entering the nucleus, tAIF binds to genomic DNA and promotes DNA fragmentation; (4) sensitizes mPTP opening, leading to mitochondrial swelling and loss of mitochondrial membrane potential, which further contributes to apoptosis.
